TAS1R3 (taste receptor, type 1, member 3)
Signalling relations curated in SPIKE. Organism: Homo sapiens.

- Member of: GLUTAMATE receptors (family)